Organism: Mus musculus

Receptors in cell-cell communication lists:
Prlr (Prolactin receptor): listed by CellTalkDB; PMID 28245452

Ligand: Prl7c1
Protein name: Prolactin-7C1